# Poziotinib (USAN/INN)
KEGG drug D12229

Properties
Formula: C23H21Cl2FN4O3
Exact mass: 490.0975
Mol weight: 491.34

Efficacy
Antineoplastic, Receptor tyrosine kinase inhibitor

Targets
EGFR
ERBB2 (HER2, CD340)

Pathways of the targets
MAPK signaling pathway (hsa04010)
ErbB signaling pathway (hsa04012)
PI3K-Akt signaling pathway (hsa04151)
Pathways in cancer (hsa05200)

Class
Antineoplastic
DG01918  Tyrosine kinase inhibitor
DG01917  Receptor tyrosine kinase inhibitor
DG03158  HER2 inhibitor

Classification
Drug groups > Antineoplastic > DG01918  Tyrosine kinase inhibitor > DG01917  Receptor tyrosine kinase inhibitor > DG03158  HER2 inhibitor > DG03196  Poziotinib
Target-based classification of drugs > Protein kinases > Receptor tyrosine kinases (RTK) > EGFR family > EGFR
Target-based classification of drugs > Protein kinases > Receptor tyrosine kinases (RTK) > EGFR family > ERBB2 (HER2, CD340)

Comment
Chemical structure group: DG03196

Cross-references
CAS: 1092364-38-9
PubChem: 497620642
